Bacteriochlorophyll biosynthesis (light-independent) in Cereibacter sphaeroides (strain KD131 / KCTC 12085) (Rhodobacter sphaeroides)

Class: Porphyrin-containing compound metabolism

Member: Light-independent protochlorophyllide reductase subunit B, gene bchB (RSKD131_1612), UniProt B9KK25, EC 1.3.7.7
  chlorophyllide a + oxidized 2[4Fe-4S]-[ferredoxin] + 2 ADP + 2 phosphate = protochlorophyllide a + reduced 2[4Fe-4S]-[ferredoxin] + 2 ATP + 2 H2O [RHEA:28202]
  Cofactors: [4Fe-4S] cluster
  Function: Component of the dark-operative protochlorophyllide reductase (DPOR) that uses Mg-ATP and reduced ferredoxin to reduce ring D of protochlorophyllide (Pchlide) to form chlorophyllide a (Chlide). This reaction is light-independent. The NB-protein (BchN-BchB) is the catalytic component of the complex.
  Evidence for the pathway: by sequence model
Member: Light-independent protochlorophyllide reductase iron-sulfur ATP-binding protein, gene bchL (RSKD131_1614), UniProt B9KK27, EC 1.3.7.7
  chlorophyllide a + oxidized 2[4Fe-4S]-[ferredoxin] + 2 ADP + 2 phosphate = protochlorophyllide a + reduced 2[4Fe-4S]-[ferredoxin] + 2 ATP + 2 H2O [RHEA:28202]
  Cofactors: [4Fe-4S] cluster
  Evidence for the pathway: by sequence model
Member: Light-independent protochlorophyllide reductase subunit N, gene bchN (RSKD131_1611), UniProt B9KK24, EC 1.3.7.7
  chlorophyllide a + oxidized 2[4Fe-4S]-[ferredoxin] + 2 ADP + 2 phosphate = protochlorophyllide a + reduced 2[4Fe-4S]-[ferredoxin] + 2 ATP + 2 H2O [RHEA:28202]
  Cofactors: [4Fe-4S] cluster
  Function: Component of the dark-operative protochlorophyllide reductase (DPOR) that uses Mg-ATP and reduced ferredoxin to reduce ring D of protochlorophyllide (Pchlide) to form chlorophyllide a (Chlide). This reaction is light-independent. The NB-protein (BchN-BchB) is the catalytic component of the complex.
  Evidence for the pathway: by sequence model
